Organism: Mycolicibacterium vanbaalenii (strain DSM 7251 / JCM 13017 / BCRC 16820 / KCTC 9966 / NRRL B-24157 / PYR-1) (Mycobacterium vanbaalenii)

Sub-pathway: sn-glycerol 3-phosphate from glycerol
Step 1 of 1: Glycerol kinase, gene glpK (Mvan_5467), UniProt A1TGD7, EC 2.7.1.30
  glycerol + ATP = sn-glycerol 3-phosphate + ADP + H(+) [RHEA:21644]
  Regulation: Inhibited by fructose 1,6-bisphosphate (FBP).
  Evidence for the pathway: by sequence model

Pathway: glycerol degradation via glycerol kinase pathway (polyol metabolism) in Mycolicibacterium vanbaalenii (strain DSM 7251 / JCM 13017 / BCRC 16820 / KCTC 9966 / NRRL B-24157 / PYR-1) (Mycobacterium vanbaalenii).
